Reaction: an aldehyde (MNXM277) + a primary amine (MNXM730115) + H2O2 (MNXM732620) = a secondary aliphatic amine (MNXM731502) + O2 (MNXM735438) + H2O (WATER)
Not balanced or not checked.

The same reaction in each source database:
- Rhea: a secondary aliphatic amine + O2 + H2O = a primary amine + an aldehyde + H2O2

Names: monoamine oxidase
EC numbers: 1.4.3.4 (monoamine oxidase)
Source identifiers: Rhea 26414
MetaNetX MNXR166482
